iCHOv1: GALACTOSE METABOLISM
Organism: Cricetulus griseus
10 reactions and 17 genes.

1. Galactokinase (GALKr), EC 2.7.1.6
   ATP + D-Galactose => ADP + Alpha-D-Galactose 1-phosphate + H+  (cytosol)
   Genes: Galk1 or Galk2

2. UDPglucose--hexose-1-phosphate uridylyltransferase (UGLT), EC 2.7.7.12
   Alpha-D-Galactose 1-phosphate + UDPglucose <=> D-Glucose 1-phosphate + UDPgalactose  (cytosol)
   Genes: Galt

3. UTP-glucose-1-phosphate uridylyltransferase (irreversible) (GALUi), EC 2.7.7.9, 2.7.7.64
   D-Glucose 1-phosphate + H+ + UTP <=> Diphosphate + UDPglucose  (cytosol)
   Genes: Ugp2

4. UDPglucose 4-epimerase (UDPG4E), EC 5.1.3.2
   UDPglucose <=> UDPgalactose  (cytosol)
   Genes: LOC100759306

5. D-Galactose:NADP+ 1-oxidoreductase (GALOR), EC 1.1.1.21
   D-Galactose + H+ + NADPH <=> Galactitol + NADP+  (cytosol)
   Genes: Akr1b1 or Akr1b8

6. Ketohexokinase (D-tagatose) (KHK3)
   ATP + D-Tagatose => ADP + H+ + D-Tagatose-1-phosphate  (cytosol)
   Genes: Khk

7. B-galactosidase, extracellular (LACZe), EC 3.2.1.23, 3.2.1.108
   H2O + Lactose => D-Galactose + D-Glucose  (extracellular space)
   Genes: Lct

8. B-galactosidase,lysosomal (LACZly), EC 3.2.1.23, 3.2.1.108
   H2O + Lactose => D-Galactose + D-Glucose  (lysosome)
   Genes: (Ctsa and Glb1 and Galns and Neu1) or (Ctsa and Glb1)

9. Sucrose hydrolyzing enxyme  extracellular (SUCRe), EC 3.2.1.26, 3.2.1.10, 2.4.1.9, 2.4.1.10, 3.2.1.48, 3.2.1.20, 2.4.1.4
   H2O + Sucrose => D-Fructose + D-Glucose  (extracellular space)
   Genes: Si

10. UDPgalactose:D-glucose 4-beta-D-galactosyltransferase, Golgi apparatus (UGALGTg), EC 2.4.1.22
   D-Glucose + UDPgalactose => H+ + Lactose + UDP  (golgi apparatus)
   Genes: (B4galt1 and Lalba) or (B4galt2 and Lalba)

Genes: Galk1, Galk2, Akr1b1, Akr1b8, Ugp2, Khk, Lct, Ctsa, Glb1, Galns, Neu1, Si, LOC100759306, B4galt1, Lalba, B4galt2, Galt